CHRM5: pathway-derived functional interactions
Reactome functional interaction network. Organism: Homo sapiens.

CHRM5 acts on [catalysis] PKN1, PKN2, PKN3, PRKCA, PRKCB, PRKCD, PRKCE, PRKCG, PRKCH, PRKCI, PRKCQ, PRKCZ.
CHRM5 is acted on by [catalysis, shared input] CYSLTR1, CYSLTR2.
CHRM5 is functionally linked, without direction, to [same complex, shared input] GNA11, GNA14, GNA15, GNAQ, GNB1, GNG10, GNG12, GNG13, GNG2, GNG3, GNG4, GNG5, GNG7, GNG8, GNGT1, GNGT2.